Organism: Homo sapiens
Source: HGNC, mainclass

Members (13):
1. BGLAP, F10, F2, F7, F9, GAS6, ITIH2, MGP, POSTN, PROC, PROS1, PROZ, TTR

Category: Gla domain containing